hsa-miR-502-5p
Organism: Homo sapiens
Identifier: MIMAT0002873

Regulation collected from pathway and interaction resources:
NFKB1 (Nuclear factor NF-kappa-B p105 subunit) induces transcription of hsa-miR-502-5p [TransmiR; PMID 24418602]
TP53 (Cellular tumor antigen p53) represses transcription of hsa-miR-502-5p [TransmiR; PMID 27216701]